iSF_1195: Murein Biosynthesis
Organism: Shigella flexneri 2a str. 301
15 reactions and 9 genes.

reaction | equation | compartment | EC | gene rule | PMID
MPTG: Murein polymerizing transglycosylase | 2 Undecaprenyl-diphospho-N-acetylmuramoyl-(N-acetylglucosamine)-L-ala-D-glu-meso-2,6-diaminopimeloyl-D-ala-D-ala [cytosol] -> 2 H+ [cytosol] + Two linked disacharide pentapeptide murein units (uncrosslinked, middle of chain) [periplasm] + 2 Undecaprenyl diphosphate [cytosol] | several | - | (mrcA and mviN) or (mrcB and mviN) or (mviN and SF2565) | -
MPTG2: Murein polymerizing transglycosylase 2 (three linked units) | Two linked disacharide pentapeptide murein units (uncrosslinked, middle of chain) [periplasm] + Undecaprenyl-diphospho-N-acetylmuramoyl-(N-acetylglucosamine)-L-ala-D-glu-meso-2,6-diaminopimeloyl-D-ala-D-ala [cytosol] -> H+ [cytosol] + Three linked disacharide pentapeptide murein units (uncrosslinked, middle of chain) [periplasm] + Undecaprenyl diphosphate [cytosol] | several | - | (mrcA and mviN) or (mrcB and mviN) or (mviN and SF2565) | -
MCTP2App: Murein crosslinking transpeptidase 1A:(A2pm->D-ala) (periplasm) | Three linked disacharide pentapeptide murein units (uncrosslinked, middle of chain) -> 2 D-Alanine + Three disacharide linked murein units (pentapeptide crosslinked tetrapeptide (A2pm->D-ala) tetrapeptide corsslinked tetrapeptide (A2pm->D-ala)) (middle of chain) | periplasm | - | ftsI or mrdA or mrcA or mrcB | -
MDDCP2pp: Murein D,D-carboxypeptidase (murein5px4px4p) (periplasm) | H2O + Three disacharide linked murein units (pentapeptide crosslinked tetrapeptide (A2pm->D-ala) tetrapeptide corsslinked tetrapeptide (A2pm->D-ala)) (middle of chain) -> D-Alanine + Three disacharide linked murein units (tetrapeptide crosslinked tetrapeptide (A2pm->D-ala) & tetrapeptide corsslinked tetrapeptide (A2pm->D-ala)) (middle of chain) | periplasm | 3.4.16.4 | dacA or dacB or SF0789 | -
MCTP1App: Murein crosslinking transpeptidase 1A:(A2pm->D-ala) (periplasm) | Two linked disacharide pentapeptide murein units (uncrosslinked, middle of chain) -> D-Alanine + Two disacharide linked murein units, pentapeptide crosslinked tetrapeptide (A2pm->D-ala) (middle of chain) | periplasm | - | ftsI or mrdA or mrcB or mrcA | -
MDDCP1pp: Murein D,D-carboxypeptidase (murein5px4p) (periplasm) | H2O + Two disacharide linked murein units, pentapeptide crosslinked tetrapeptide (A2pm->D-ala) (middle of chain) -> D-Alanine + Two disacharide linked murein units, tetrapeptide corsslinked tetrapeptide (A2pm->D-ala) (middle of chain) | periplasm | 3.4.16.4 | dacA or dacB or SF0789 | -
MLDCP1App: Murein L,D-carboxypeptidase (murein5px4p) (periplasm) | H2O + Two disacharide linked murein units, pentapeptide crosslinked tetrapeptide (A2pm->D-ala) (middle of chain) -> D-Alanyl-D-alanine + Two disacharide linked murein units, tripeptide crosslinked tetrapeptide (A2pm->D-ala) (middle of chain) | periplasm | 3.4.17.13 | - | -
MCTP1Bpp: Murein crosslinking transpeptidase 1B:(A2pm->A2pm) (periplasm) | Two linked disacharide pentapeptide murein units (uncrosslinked, middle of chain) -> D-Alanyl-D-alanine + Two disacharide linked murein units, pentapeptide corsslinked tripeptide (A2pm->A2pm) (middle of chain) | periplasm | - | mrcB or mrcA | -
MLDCP3App: Murein L,D-carboxypeptidase (murein5px3p) (periplasm) | H2O + Two disacharide linked murein units, pentapeptide corsslinked tripeptide (A2pm->A2pm) (middle of chain) -> D-Alanyl-D-alanine + Two disacharide linked murein units, tripeptide crosslinked tripeptide (A2pm->A2pm) (middle of chain) | periplasm | 3.4.17.13 | - | -
MDDCP3pp: Murein D,D-carboxypeptidase (murein5p5p) (periplasm) | H2O + Two linked disacharide pentapeptide murein units (uncrosslinked, middle of chain) -> D-Alanine + Two linked disacharide pentapeptide and tetrapeptide murein units (uncrosslinked, middle of chain) | periplasm | 3.4.16.4 | dacA or dacB or SF0789 | -
MDDCP4pp: Murein D,D-carboxypeptidase (murein5p4p) (periplasm) | H2O + Two linked disacharide pentapeptide and tetrapeptide murein units (uncrosslinked, middle of chain) -> D-Alanine + Two linked disacharide tetrapeptide murein units (uncrosslinked, middle of chain) | periplasm | 3.4.16.4 | dacA or dacB or SF0789 | -
MLDCP1Bpp: Murein L,D-carboxypeptidase (murein4p4p) (periplasm) | H2O + Two linked disacharide tetrapeptide murein units (uncrosslinked, middle of chain) -> D-Alanine + Two linked disacharide tetrapeptide and tripeptide murein units (uncrosslinked, middle of chain) | periplasm | 3.4.17.13 | - | -
MLDCP2Bpp: Murein L,D-carboxypeptidase (murein4p3p) (periplasm) | H2O + Two linked disacharide tetrapeptide and tripeptide murein units (uncrosslinked, middle of chain) -> D-Alanine + Two linked disacharide tripeptide murein units (uncrosslinked, middle of chain) | periplasm | 3.4.17.13 | - | -
MLDCP2App: Murein L,D-carboxypeptidase (murein5p5p) (periplasm) | H2O + Two linked disacharide pentapeptide murein units (uncrosslinked, middle of chain) -> D-Alanyl-D-alanine + Two linked disacharide pentapeptide and tripeptide murein units (uncrosslinked, middle of chain) | periplasm | 3.4.17.13 | - | -
MDDCP5pp: Murein D,D-carboxypeptidase (murein5p3p) (periplasm) | H2O + Two linked disacharide pentapeptide and tripeptide murein units (uncrosslinked, middle of chain) -> D-Alanine + Two linked disacharide tetrapeptide and tripeptide murein units (uncrosslinked, middle of chain) | periplasm | 3.4.16.4 | dacA or dacB or SF0789 | -